Hydrocortisone acetate, neomycin sulfate, colistin sulfate and thonzonium bromide
KEGG drug D02139
Also called: Coly-Mycin S (TN)

[Properties]
- Component: Hydrocortisone acetate, Neomycin sulfate, Colistin sulfate, Thonzonium bromide

[Efficacy]
- Anti-infective

[Classification]
- Anatomical Therapeutic Chemical (ATC) classification > S SENSORY ORGANS > S02 OTOLOGICALS > S02C CORTICOSTEROIDS AND ANTIINFECTIVES IN COMBINATION > S02CA Corticosteroids and antiinfectives in combination > S02CA03 Hydrocortisone and antiinfectives
- USP drug classification > Otic Agents > Otic Agents, Combinations > Colistin/ Hydrocortisone/ Neomycin/ Thonzonium Bromide

[Comment]
- ATC code: S02CA03
- Product: D02139<US>

[Cross-references]
- PubChem: 7849200
